indican biosynthesis (MetaCyc pathway; reactions matched in BKMS-react)

1. UDP-glucose + indoxyl = UDP + indican
   enzyme: indoxyl-UDPG glucosyltransferase (EC 2.4.1.220)
   note: natural substrates
   ids: KEGG R06048; MetaCyc 2.4.1.220-RXN; BRENDA BR44197
2. indole + NADH + H+ + O2 = cis-indole-2,3-dihydrodiol + NAD+
   enzyme:  (EC 1.13.11); naphthalene 1,2-dioxygenase (EC 1.14.12.12)
   note: natural substrates
   ids: MetaCyc RXN-9819; BRENDA BS441468
3. cis-indole-2,3-dihydrodiol = indoxyl + H2O
   enzyme:  (EC SPONTANEOUS)
   note: This spontaneous dehydration reaction is used in the synthetic pathway for |FRAME: CPD-10525| manufacturing |CITS: [6353574]|.; natural substrates
   ids: MetaCyc RXN-9818
Gene names in square brackets are Swiss-Prot proteins with that EC number.